1-acylglycero-3-phosphate
=========================

SwissLipids class SLM:000001139.
Abbreviation: LPA
Synonyms: Lysophosphatidate
Parent class: Monoacylglycero-3-phosphate
Formula: C4H6O7PR
SMILES: OC(COC([*])=O)COP([O-])([O-])=O
ChEBI: CHEBI:78166
Subclasses: 1-acyl-sn-glycero-3-phosphate
Lipid structures in the class: 64